Organism: Aspergillus terreus (strain NIH 2624 / FGSC A1156)

Sub-pathway: L-isoleucine from 2-oxobutanoate
Step 3 of 4: Dihydroxy-acid dehydratase astD, mitochondrial, gene astD, UniProt Q0CPG9, EC 4.2.1.9
  (2R)-2,3-dihydroxy-3-methylbutanoate => 3-methyl-2-oxobutanoate + H2O [RHEA:24809] PMID:29995859
  (2R,3R)-2,3-dihydroxy-3-methylpentanoate => (S)-3-methyl-2-oxopentanoate + H2O [RHEA:27694]
  Cofactors: [2Fe-2S] cluster, Mg(2+)
  Regulation: DHAD activity is not inhibited by the dihydroxyacid dehydratase inhibitor aspterric acid (AA).
  Location: Mitochondrion
  Evidence for the pathway: experimental (PMID:29995859)

Pathway: L-isoleucine biosynthesis (amino-acid biosynthesis) in Aspergillus terreus (strain NIH 2624 / FGSC A1156).
